EC 3.4.22.47: gingipain K

Other names: Lys-gingipain; PrtP proteinase
Class: Hydrolases (EC 3.-.-.-) > Acting on peptide bonds (peptidases) (EC 3.4.-.-) > Cysteine endopeptidases (EC 3.4.22.-)
Reaction catalysed:
- Endopeptidase with strict specificity for lysyl bonds
Comments:
- Activity is stimulated by glycine.
- Known from the bacterium Porphyromonas gingivalis and contributes to the pathogenicity of the organism.
- Belongs to peptidase family C25.

Swiss-Prot proteins (4 in 2 organisms):
- Porphyromonas gingivalis (Bacteroides gingivalis): kgp (P72194), kgp (P72197), kgp (Q51817)
- Porphyromonas gingivalis (strain ATCC 33277 / DSM 20709 / CIP 103683 / JCM 12257 / NCTC 11834 / 2561): kgp (B2RLK2)
